Gevertz2018 - Cancer Treatment with Oncolytic Viruses and Dendritic Cell injections original model (BioModels BIOMD0000000816)

Organism: Mus musculus
Publication: PMID 30510594
Annotated as: DOID:1909, EFO:0000756, EFO:0000311, NCIT:C62713

The model is based on 'Developing a Minimally Structured Mathematical Model of Cancer Treatment with Oncolytic Viruses and Dendritic Cell Injections', PMID:30510594. Author:Jana L.Gevertz and Joanna R.Wares. This model describes the original mathematical model described in section 2.1. Built by COPASI 4.24( Build 197) Abstract: Mathematical models of biological systems must strike a balance between being sufficiently complex to capture important biological features, while being simple enough that they remain tractable through analysis or simulation. In this work, we rigorously explore how to balance these competing interests when modeling murine melanoma treatment with oncolytic viruses and dendritic cell injections. Previously, we developed a system of six ordinary differential equations containing fourteen parameters that well describes experimental data on the efficacy of these treatments. Here, we explore whether this previously developed model is the minimal model needed to accurately describe the data. Using a variety of techniques, including sensitivity analyses and a parameter sloppiness analysis, we find that our model can be reduced by one variable and three parameters and still give excellent fits to the data. We also argue that our model is not too simple to capture the dynamics of the data, and that the original and minimal models make similar predictions about the efficacy and robustness of protocols not considered in experiments. Reducing the model to its minimal form allows us to increase the tractability of the system in the face of parametric uncertainty.

Compartments: compartment (size 1) NCIT:C13413

Species
- Uninfected Tumor Cell U: symbol Uninfected_Tumor_Cell_U; initial 58.0208; EFO:0000311; BTO:0002014
- Infected Cancer Cell I: symbol Infected_Cancer_Cell_I; initial 0; EFO:0000311; BTO:0002014; NCIT:C25401
- Oncolytic Adenovirus V: symbol Oncolytic_Adenovirus_V; initial 0; NCIT:C14179; NCIT:C28373
- Tumor-targeting T cells T: symbol Tumor_targeting_T_cells_T; initial 0; NCIT:C129906; NCIT:C64542
- Naive T cells A: symbol Naive_T_cells_A; initial 0; NCIT:C129906
- Dendritic Cells D: symbol Dendritic_Cells_D; initial 0; NCIT:C12583; BTO:0002042
- Total cells N: symbol Total_cells_N; initial 58.0208; fixed; EFO:0000311; BTO:0002014; NCIT:C129906
- total tumor cells: symbol total_tumor_cells; initial 58.0208; fixed; BTO:0002014; EFO:0000311

Reactions
1. Tumor cell U exponential growth: (nothing) => Uninfected Tumor Cell U
   rate = compartment * Function_for_Tumor_Cell_exponential_growth(r, Uninfected_Tumor_Cell_U)
   GO:0040007
2. Tumour cell U elimination: Uninfected Tumor Cell U => (nothing)
   modifiers: Infected Cancer Cell I (raises the rate), Tumor-targeting T cells T (raises the rate), Total cells N (lowers the rate)
   rate = compartment * Function_for_Tumor_Cell_elimination(k0, c_kill, Infected_Cancer_Cell_I, Uninfected_Tumor_Cell_U, Tumor_targeting_T_cells_T, Total_cells_N)
3. Tumor Cell U infection: Uninfected Tumor Cell U => Infected Cancer Cell I
   modifiers: Oncolytic Adenovirus V (raises the rate), Total cells N (lowers the rate)
   rate = compartment * Function_for_Tumor_Cell_infection(beta, Uninfected_Tumor_Cell_U, Oncolytic_Adenovirus_V, Total_cells_N)
   GO:0019089
4. Infected Tumor Cell I death: Infected Cancer Cell I => (nothing)
   rate = compartment * Function_for_Infected_Tumor_Cell_death(delta_I, Infected_Cancer_Cell_I)
5. Infected Tumor Cell I elimination: Infected Cancer Cell I => (nothing)
   modifiers: Tumor-targeting T cells T (raises the rate), Total cells N (lowers the rate)
   rate = compartment * Function_for_Infected_Tumor_Cell_elimination(k0, c_kill, Infected_Cancer_Cell_I, Tumor_targeting_T_cells_T, Total_cells_N)
6. Treatment with virus: (nothing) => Oncolytic Adenovirus V
   rate = compartment * Function_for_treatment_with_virus(U_V)
   GO:0035737
7. Natural decay of virus: Oncolytic Adenovirus V => (nothing)
   rate = compartment * Function_for_natural_decay_of_virus(delta_V, Oncolytic_Adenovirus_V)
8. Release of virus: (nothing) => Oncolytic Adenovirus V
   modifier: Infected Cancer Cell I (raises the rate)
   rate = compartment * Function_for_release_of_virus(alpha, delta_I, Infected_Cancer_Cell_I)
9. Activation of T Cells;IL12: (nothing) => Tumor-targeting T cells T
   modifier: Naive T cells A (raises the rate)
   rate = compartment * Function_for_Activation_of_T_cells__IL12(chi_A, Naive_T_cells_A)
   GO:0051132
10. Activation of naive T cells;IL12: (nothing) => Naive T cells A
   modifier: Infected Cancer Cell I (raises the rate)
   rate = compartment * Function_for_Activation_of_naive_T_cells_IL12(C_A, Infected_Cancer_Cell_I)
   GO:0051132
11. Activation of T cells;4-1BBL: (nothing) => Tumor-targeting T cells T
   modifier: Infected Cancer Cell I (raises the rate)
   rate = compartment * Function_for_Activation_of_T_cells__4_1BBL(C_T, Infected_Cancer_Cell_I)
   GO:0051132
12. Production of T cells: (nothing) => Tumor-targeting T cells T
   modifier: Dendritic Cells D (raises the rate)
   rate = compartment * Function_for_production_of_T_cells(chi_D, Dendritic_Cells_D)
13. natural death of T cells: Tumor-targeting T cells T => (nothing)
   rate = compartment * Function_for_natural_death_of_T_cells(delta_T, Tumor_targeting_T_cells_T)
14. natural death of naive T cells: Naive T cells A => (nothing)
   rate = compartment * Function_for_natural_death_of_naive_T_cells(delta_A, Naive_T_cells_A)
15. Treatment with Dendritic Cells D: (nothing) => Dendritic Cells D
   rate = compartment * Function_for_treatment_of_DC(U_D)
   GO:0035737
16. natural decay of Dendritic Cells D: Dendritic Cells D => (nothing)
   rate = compartment * Function_for_natural_decay_of_DC(delta_D, Dendritic_Cells_D)

Rules and equations
- Total_cells_N = Uninfected_Tumor_Cell_U + Infected_Cancer_Cell_I + Tumor_targeting_T_cells_T
- total_tumor_cells = Uninfected_Tumor_Cell_U + Infected_Cancer_Cell_I

Functions
- Function_for_Tumor_Cell_elimination(k0, c_kill, I, U, T, N) = (k0 + c_kill * I) * U * T / N
- Function_for_Tumor_Cell_infection(beta, U, V, N) = beta * U * V / N
- Function_for_natural_decay_of_virus(delta_V, V) = delta_V * V
- Function_for_Activation_of_T_cells__IL12(Chi_A, A) = Chi_A * A
- Function_for_Activation_of_T_cells__4_1BBL(C_T, I) = C_T * I
- Function_for_natural_death_of_naive_T_cells(delta_A, A) = delta_A * A
- Function_for_Activation_of_naive_T_cells_IL12(C_A, I) = C_A * I
- Function_for_Infected_Tumor_Cell_death(delta_I, I) = delta_I * I
- Function_for_Infected_Tumor_Cell_elimination(k0, c_kill, I, T, N) = (k0 + c_kill * I) * I * T / N
- Function_for_natural_death_of_T_cells(delta_T, T) = delta_T * T
- Function_for_production_of_T_cells(chi_D, D) = chi_D * D
- Function_for_treatment_of_DC(U_D) = U_D
- Function_for_natural_decay_of_DC(delta_D, D) = delta_D * D
- Function_for_Tumor_Cell_exponential_growth(r, U) = r * U
- Function_for_treatment_with_virus(U_V) = U_V
- Function_for_release_of_virus(alpha, delta_I, I) = alpha * delta_I * I

Parameters
r = 0.3198; beta = 1.00854; k0 = 2; c_kill = 0.595397; delta_I = 1; U_V = 0; alpha = 3; delta_V = 2.3; C_T = 1.69836; chi_A = 1; chi_D = 4.6754; delta_T = 0.35
C_A = 0.000517; delta_A = 0.35; U_D = 0; delta_D = 0.35; OV_dose (OV dose) = 2.5; D0 = 1

Events
- OV 1: when time = 0, set Oncolytic_Adenovirus_V = Oncolytic_Adenovirus_V + OV_dose
- OV 2: when time = 2, set Oncolytic_Adenovirus_V = Oncolytic_Adenovirus_V + OV_dose
- OV 3: when time = 4, set Oncolytic_Adenovirus_V = Oncolytic_Adenovirus_V + OV_dose
- AD 1: when time = 1, set Dendritic_Cells_D = Dendritic_Cells_D + D0
- AD 2: when time = 3, set Dendritic_Cells_D = Dendritic_Cells_D + D0
- AD 3: when time = 5, set Dendritic_Cells_D = D0 + Dendritic_Cells_D